Glycosylphosphatidylinositol-anchor biosynthesis in Cryptococcus neoformans (strain H99 / ATCC 208821 / CBS 10515 / FGSC 9487) (Cryptococcus neoformans var. grubii serotype A)

Class: Glycolipid biosynthesis

Member: GPI-anchored wall transfer protein 1, gene GWT1, UniProt Q873N0, EC 2.3.-.-
  Location: Endoplasmic reticulum membrane; Multi-pass membrane protein
  Function: Probable acetyltransferase, which acetylates the inositol ring of phosphatidylinositol during biosynthesis of GPI-anchor.
